Pathway: menaquinone biosynthesis
Organism: Coxiella burnetii (strain Dugway 5J108-111)

Class: Quinol/quinone metabolism

Sub-pathway: menaquinol from 1,4-dihydroxy-2-naphthoate
Step 2 of 2: Ubiquinone/menaquinone biosynthesis C-methyltransferase UbiE, gene ubiE (CBUD_2118), UniProt A9KD75, EC 2.1.1.163, 2.1.1.201
  a 2-demethylmenaquinol + S-adenosyl-L-methionine = a menaquinol + S-adenosyl-L-homocysteine + H(+) [RHEA:42640]
  a 2-methoxy-6-(all-trans-polyprenyl)benzene-1,4-diol + S-adenosyl-L-methionine = a 5-methoxy-2-methyl-3-(all-trans-polyprenyl)benzene-1,4-diol + S-adenosyl-L-homocysteine + H(+) [RHEA:28286]
  Evidence for the pathway: by sequence model
